Receptor: Cngb1
Organism: Mus musculus
Protein name: Cyclic nucleotide-gated channel beta-1

Ligands in cell-cell communication lists:
Pkd1 (Polycystin-1): listed by NicheNet v1; predicted